MNXR179405: RXN-1142

Reaction: 5-Hydroxyconiferaldehyde + NADP(+) = O2 + NADPH + (E)-coniferaldehyde
Not balanced or not checked.
Compounds:
- 5-Hydroxyconiferaldehyde (MNXM3506; chebi:31134), C10H10O4, charge 0, SMILES COC1=CC(/C=C/C=O)=CC(O)=C1O
- NADP(+) (MNXM5; chebi:58349), C21H25N7O17P3, charge -3, SMILES NC(=O)C1=CC=C[N+]([C@@H]2O[C@H](COP(=O)([O-])OP(=O)([O-])OC[C@H]3O[C@@H](N4C=NC5=C4N=CN=C5N)[C@H](OP(=O)([O-])[O-])[C@@H]3O)[C@@H](O)[C@H]2O)=C1
- O2 (MNXM735438; chebi:15379), O2, charge 0, SMILES O=O
- NADPH (MNXM738702; chebi:57783), C21H26N7O17P3, charge -4, SMILES NC(=O)C1=CN([C@@H]2O[C@H](COP(=O)([O-])OP(=O)([O-])OC[C@H]3O[C@@H](N4C=NC5=C4N=CN=C5N)[C@H](OP(=O)([O-])[O-])[C@@H]3O)[C@@H](O)[C@H]2O)C=CC1
- (E)-coniferaldehyde (MNXM858; chebi:16547), C10H10O3, charge 0, SMILES COC1=CC(/C=C/C=O)=CC=C1O

The same reaction in each source database:
- ModelSEED rxn30777 (RXN-1142; reac_641): NADPH + O2 + Ferulaldehyde = NADP + 5-Hydroxyconiferaldehyde
